Reaction: Ascorbate <=> L-xylo-Hexulonolactone
KEGG reaction R00647

[Equation]
Ascorbate <=> L-xylo-Hexulonolactone

[Compounds]
- Ascorbate (C00072, C6H8O6)
- L-xylo-Hexulonolactone (C03289, C6H8O6)

[Substrate-product pairs]
- Ascorbate / L-xylo-Hexulonolactone (RC00346)

[Pathways]
- Ascorbate and aldarate metabolism (map00053)
- Metabolic pathways (map01100)

[Modules]
- Ascorbate biosynthesis, animals, glucose-1P => ascorbate (M00129)

[Enzymes]
- L-gulonolactone oxidase (EC 1.1.3.8)

[Comment]
- spontaneous
- the second step of two-step reaction (see R10053, R03184+R00647)

[Cross-references]
- RHEA: 15272
